TBC1D9B (Homo sapiens): relations recorded in Comparative Toxicogenomics Database
Pathway Commons computed the links between genes from records about chemicals. Many just mean that two genes share a chemical or a treatment in the cited papers.

TBC1D9B has its expression controlled by INS [PMID 28628672].
TBC1D9B is affected by (+)-catechin [PMID 24763279]; 2,4-dibromophenyl 2,4,6-tribromophenyl ether [PMID 31675489]; 3,3',5,5'-tetrabromobisphenol A [PMID 31675489]; 3-isobutyl-1-methyl-7H-xanthine [PMID 28628672]; 4,4'-sulfonyldiphenol [PMID 28628672]; FR900359 [PMID 37730182]; N(alpha)-methyl-L-tryptophan [PMID 31054353]; Selenium [PMID 19244175]; Vitamin E [PMID 19244175]; acrolein [PMID 32699268, 32845096]; aflatoxin B1 [PMID 30157460]; alpha-pinene [PMID 32699268]; benzo[a]pyrene [PMID 26238291]; bisphenol A [PMID 25047013, 30816183, 31675489, 32528016, 34947998]; caffeine [PMID 35688186]; copper(II) oxide [PMID 22077320]; copper(II) sulfate [PMID 19549813]; coumarin [PMID 35688186]; deguelin [PMID 33512557]; dexamethasone [PMID 28628672]; disodium selenite [PMID 18175754]; indometacin [PMID 28628672]; ivermectin [PMID 32959892]; menadione [PMID 20044591]; ozone [PMID 32699268, 32845096].
TBC1D9B is affected by potassium dichromate [PMID 23718831]; quercetin [PMID 35688186]; ribonucleotide; valproic acid [PMID 25979313, 29154799, 29501571]; volatile organic compound [PMID 32699268].